Glycerophospholipid Metabolism in Escherichia coli S88 (part 2 of 2)
Subsystem of iECS88_1305, a genome-scale metabolic model of Escherichia coli S88. It holds 246 reactions and 24 genes.

125. 2-acyl-glycerophospho-glycerol acyltransferase (n-C18:1)
   2-Acyl-sn-glycero-3-phosphoglycerol (n-C18:1) + ATP + Octadecenoate (n-C18:1) -> AMP + Phosphatidylglycerol (dioctadec-11-enoyl, n-C18:1) + Diphosphate  (cytosol)
   Genes: aas [ECS88_3131]
   MetaNetX MNXR94777

126. Aldose reductase (acetol)
   Acetol cytosol + H+ + NADH -> (R)-Propane-1,2-diol + NAD+  (cytosol)
   Genes: gldA [ECS88_4401]
   MetaNetX MNXR95790

127. Glycerophosphodiester phosphodiesterase (Glycerophosphoinositol), EC 3.1.4.44
   Sn-Glycero-3-phospho-1-inositol + H2O -> Glycerol 3-phosphate + H+ + Myo-Inositol  (cytosol)
   Genes: ugpQ [ECS88_3846]
   Rhea 16502, 16501; KEGG R01193; MetaNetX MNXR100414

128. Glycerophosphodiester phosphodiesterase (Glycerophosphoinositol), EC 3.1.4.44
   Sn-Glycero-3-phospho-1-inositol + H2O -> Glycerol 3-phosphate + H+ + Myo-Inositol  (periplasm)
   Genes: glpQ [ECS88_2386]
   Rhea 16502, 16501; KEGG R01193; MetaNetX MNXR100414

129. Glycerophosphodiester phosphodiesterase (Glycerophosphocholine), EC 3.1.4.46, 3.1.4.2
   Sn-Glycero-3-phosphocholine + H2O -> Choline + Glycerol 3-phosphate + H+  (cytosol)
   Genes: ugpQ [ECS88_3846]
   Rhea 16061, 16063; KEGG R01030; MetaNetX MNXR100410

130. Glycerophosphodiester phosphodiesterase (Glycerophosphocholine), EC 3.1.4.46, 3.1.4.2
   Sn-Glycero-3-phosphocholine + H2O -> Choline + Glycerol 3-phosphate + H+  (periplasm)
   Genes: glpQ [ECS88_2386]
   Rhea 16061, 16063; KEGG R01030; MetaNetX MNXR100410

131. Glycerophosphodiester phosphodiesterase (Glycerophosphoserine), EC 3.1.4.46
   Glycerophosphoserine + H2O -> Glycerol 3-phosphate + H+ + L-Serine  (cytosol)
   Genes: ugpQ [ECS88_3846]
   Rhea 29877, 29875; MetaNetX MNXR100412

132. Glycerophosphodiester phosphodiesterase (Glycerophosphoserine), EC 3.1.4.46
   Glycerophosphoserine + H2O -> Glycerol 3-phosphate + H+ + L-Serine  (periplasm)
   Genes: glpQ [ECS88_2386]
   Rhea 29877, 29875; MetaNetX MNXR100412

133. Lysophospholipase L2 (2-acylglycerophosphotidate, n-C12:0), EC 3.1.1.5
   2-dodecanoyl-sn-glycerol 3-phosphate + H2O -> Dodecanoate (n-C12:0) + Glycerol 3-phosphate + 2 H+  (cytosol)
   Genes: pldB [ECS88_4253]
   MetaNetX MNXR101162

134. Lysophospholipase L2 (2-acylglycerophosphotidate, n-C14:0), EC 3.1.1.5
   2-tetradecanoyl-sn-glycerol 3-phosphate + H2O -> Glycerol 3-phosphate + 2 H+ + Tetradecanoate (n-C14:0)  (cytosol)
   Genes: pldB [ECS88_4253]
   MetaNetX MNXR101163

135. Lysophospholipase L2 (2-acylglycerophosphotidate, n-C14:1), EC 3.1.1.5
   2-tetradec-7-enoyl-sn-glycerol 3-phosphate + H2O -> Glycerol 3-phosphate + 2 H+ + Tetradecenoate (n-C14:1)  (cytosol)
   Genes: pldB [ECS88_4253]
   MetaNetX MNXR101164

136. Lysophospholipase L2 (2-acylglycerophosphotidate, n-C16:0), EC 3.1.1.5
   2-hexadecanoyl-sn-glycerol 3-phosphate + H2O -> Glycerol 3-phosphate + 2 H+ + Hexadecanoate (n-C16:0)  (cytosol)
   Genes: pldB [ECS88_4253]
   MetaNetX MNXR101165

137. Lysophospholipase L2 (2-acylglycerophosphotidate, n-C16:1)
   2-hexadec-9-enoyl-sn-glycerol 3-phosphate + H2O -> Glycerol 3-phosphate + 2 H+ + Hexadecenoate (n-C16:1)  (cytosol)
   Genes: pldB [ECS88_4253]
   MetaNetX MNXR101166

138. Lysophospholipase L2 (2-acylglycerophosphotidate, n-C18:0), EC 3.1.1.5
   2-octadecanoyl-sn-glycerol 3-phosphate + H2O -> Glycerol 3-phosphate + 2 H+ + Octadecanoate (n-C18:0)  (cytosol)
   Genes: pldB [ECS88_4253]
   MetaNetX MNXR101167

139. Lysophospholipase L2 (2-acylglycerophosphotidate, n-C18:1)
   2-octadec-11-enoyl-sn-glycerol 3-phosphate + H2O -> Glycerol 3-phosphate + 2 H+ + Octadecenoate (n-C18:1)  (cytosol)
   Genes: pldB [ECS88_4253]
   MetaNetX MNXR101168

140. Lysophospholipase L2 (2-acylglycerophosphoethanolamine, n-C12:0)
   2-Acyl-sn-glycero-3-phosphoethanolamine (n-C12:0) + H2O -> Dodecanoate (n-C12:0) + Sn-Glycero-3-phosphoethanolamine + H+  (cytosol)
   Genes: pldB [ECS88_4253]
   MetaNetX MNXR101183

141. Lysophospholipase L2 (2-acylglycerophosphoethanolamine, n-C14:0)
   2-Acyl-sn-glycero-3-phosphoethanolamine (n-C14:0) + H2O -> Sn-Glycero-3-phosphoethanolamine + H+ + Tetradecanoate (n-C14:0)  (cytosol)
   Genes: pldB [ECS88_4253]
   MetaNetX MNXR101184

142. Lysophospholipase L2 (2-acylglycerophosphoethanolamine, n-C14:1)
   2-Acyl-sn-glycero-3-phosphoethanolamine (n-C14:1) + H2O -> Sn-Glycero-3-phosphoethanolamine + H+ + Tetradecenoate (n-C14:1)  (cytosol)
   Genes: pldB [ECS88_4253]
   MetaNetX MNXR101185

143. Lysophospholipase L2 (2-acylglycerophosphoethanolamine, n-C16:0), EC 3.1.1.5
   2-Acyl-sn-glycero-3-phosphoethanolamine (n-C16:0) + H2O -> Sn-Glycero-3-phosphoethanolamine + H+ + Hexadecanoate (n-C16:0)  (cytosol)
   Genes: pldB [ECS88_4253]
   MetaNetX MNXR101186

144. Lysophospholipase L2 (2-acylglycerophosphoethanolamine, n-C16:1)
   2-Acyl-sn-glycero-3-phosphoethanolamine (n-C16:1) + H2O -> Sn-Glycero-3-phosphoethanolamine + H+ + Hexadecenoate (n-C16:1)  (cytosol)
   Genes: pldB [ECS88_4253]
   MetaNetX MNXR101187

145. Lysophospholipase L2 (2-acylglycerophosphoethanolamine, n-C18:0), EC 3.1.1.5
   2-Acyl-sn-glycero-3-phosphoethanolamine (n-C18:0) + H2O -> Sn-Glycero-3-phosphoethanolamine + H+ + Octadecanoate (n-C18:0)  (cytosol)
   Genes: pldB [ECS88_4253]
   MetaNetX MNXR101188

146. Lysophospholipase L2 (2-acylglycerophosphoethanolamine, n-C18:1)
   2-Acyl-sn-glycero-3-phosphoethanolamine (n-C18:1) + H2O -> Sn-Glycero-3-phosphoethanolamine + H+ + Octadecenoate (n-C18:1)  (cytosol)
   Genes: pldB [ECS88_4253]
   MetaNetX MNXR101189

147. Lysophospholipase L2 (2-acylglycerophosphoglycerol, n-C12:0)
   2-Acyl-sn-glycero-3-phosphoglycerol (n-C12:0) + H2O -> Dodecanoate (n-C12:0) + Glycerophosphoglycerol + H+  (cytosol)
   Genes: pldB [ECS88_4253]
   MetaNetX MNXR101190

148. Lysophospholipase L2 (2-acylglycerophosphoglycerol, n-C14:0)
   2-Acyl-sn-glycero-3-phosphoglycerol (n-C14:0) + H2O -> Glycerophosphoglycerol + H+ + Tetradecanoate (n-C14:0)  (cytosol)
   Genes: pldB [ECS88_4253]
   MetaNetX MNXR101191

149. Lysophospholipase L2 (2-acylglycerophosphoglycerol, n-C14:1)
   2-Acyl-sn-glycero-3-phosphoglycerol (n-C14:1) + H2O -> Glycerophosphoglycerol + H+ + Tetradecenoate (n-C14:1)  (cytosol)
   Genes: pldB [ECS88_4253]
   MetaNetX MNXR101192

150. Lysophospholipase L2 (2-acylglycerophosphoglycerol, n-C16:0)
   2-Acyl-sn-glycero-3-phosphoglycerol (n-C16:0) + H2O -> Glycerophosphoglycerol + H+ + Hexadecanoate (n-C16:0)  (cytosol)
   Genes: pldB [ECS88_4253]
   MetaNetX MNXR101193

151. Lysophospholipase L2 (2-acylglycerophosphoglycerol, n-C16:1)
   2-Acyl-sn-glycero-3-phosphoglycerol (n-C16:1) + H2O -> Glycerophosphoglycerol + H+ + Hexadecenoate (n-C16:1)  (cytosol)
   Genes: pldB [ECS88_4253]
   MetaNetX MNXR101194

152. Lysophospholipase L2 (2-acylglycerophosphoglycerol, n-C18:0)
   2-Acyl-sn-glycero-3-phosphoglycerol (n-C18:0) + H2O -> Glycerophosphoglycerol + H+ + Octadecanoate (n-C18:0)  (cytosol)
   Genes: pldB [ECS88_4253]
   MetaNetX MNXR101195

153. Lysophospholipase L2 (2-acylglycerophosphoglycerol, n-C18:1)
   2-Acyl-sn-glycero-3-phosphoglycerol (n-C18:1) + H2O -> Glycerophosphoglycerol + H+ + Octadecenoate (n-C18:1)  (cytosol)
   Genes: pldB [ECS88_4253]
   MetaNetX MNXR101196

154. Phosphatidylglycerol phosphate phosphatase (periplasm, n-C14:0), EC 3.1.3.27
   H2O + Phosphatidylglycerophosphate (didodecanoyl, n-C12:0) -> Phosphatidylglycerol (didodecanoyl, n-C12:0) + Phosphate  (periplasm)
   Genes: pgpA [ECS88_0413] or pgpB [ECS88_1418]
   MetaNetX MNXR102560

155. Cardiolipin synthase (periplasmic, n-C12:0)
   2 Phosphatidylglycerol (didodecanoyl, n-C12:0) <-> Cardiolipin (tetradodecanoyl, n-C12:0) + Glycerol  (periplasm)
   Genes: ybhO [ECS88_0807] or cls [ECS88_1317]
   MetaNetX MNXR96781

156. Cardiolipin hydrolase (periplasm, n-C12:0)
   Cardiolipin (tetradodecanoyl, n-C12:0) + H2O -> H+ + 1,2-didodecanoyl-sn-glycerol 3-phosphate + Phosphatidylglycerol (didodecanoyl, n-C12:0)  (periplasm)
   MetaNetX MNXR96774

157. Phosphatidate phosphatase (periplasmic, n-C12:0)
   H2O + 1,2-didodecanoyl-sn-glycerol 3-phosphate -> 1,2-Diacyl-sn-glycerol (didodecanoyl, n-C12:0) + Phosphate  (periplasm)
   Genes: pgpB [ECS88_1418]
   MetaNetX MNXR102347

158. Phospholipase A1 (phosphatidate, n-C12:0) (periplasm), EC 3.1.1.32
   H2O + 1,2-didodecanoyl-sn-glycerol 3-phosphate -> 2-dodecanoyl-sn-glycerol 3-phosphate + Dodecanoate (n-C12:0)  (periplasm)
   Genes: pldA [ECS88_4247]
   MetaNetX MNXR102967

159. Phospholipase A2 (phosphatidate, n-C12:0) (periplasm), EC 3.1.1.4
   H2O + 1,2-didodecanoyl-sn-glycerol 3-phosphate -> 1-dodecanoyl-sn-glycerol 3-phosphate + Dodecanoate (n-C12:0) + H+  (periplasm)
   Genes: pldA [ECS88_4247]
   MetaNetX MNXR102989

160. Lysophospholipase L1 (2-acylglycerophosphotidate, n-C12:0) (periplasm), EC 3.1.1.5
   1-dodecanoyl-sn-glycerol 3-phosphate + H2O -> Dodecanoate (n-C12:0) + Glycerol 3-phosphate + H+  (periplasm)
   Genes: tesA [ECS88_0499]
   MetaNetX MNXR101141

161. Phospholipase A1 (phosphatidylglycerol, n-C12:0) (periplasm)
   H2O + Phosphatidylglycerol (didodecanoyl, n-C12:0) -> 2-Acyl-sn-glycero-3-phosphoglycerol (n-C12:0) + Dodecanoate (n-C12:0) + H+  (periplasm)
   Genes: pldA [ECS88_4247]
   MetaNetX MNXR102981

162. Phospholipase A2 (phosphatidylglycerol, n-C12:0) (periplasm)
   H2O + Phosphatidylglycerol (didodecanoyl, n-C12:0) -> 1-Acyl-sn-glycero-3-phosphoglycerol (n-C12:0) + Dodecanoate (n-C12:0) + H+  (periplasm)
   Genes: pldA [ECS88_4247]
   MetaNetX MNXR103003

163. Lysophospholipase L1 (2-acylglycerophosphoglycerol, n-C12:0) (periplasm)
   1-Acyl-sn-glycero-3-phosphoglycerol (n-C12:0) + H2O -> Dodecanoate (n-C12:0) + Glycerophosphoglycerol + H+  (periplasm)
   Genes: tesA [ECS88_0499]
   MetaNetX MNXR101155

164. Glycerophosphodiester phosphodiesterase (Glycerophosphoglycerol), EC 3.1.4.46
   Glycerophosphoglycerol + H2O -> Glycerol 3-phosphate + Glycerol + H+  (periplasm)
   Genes: glpQ [ECS88_2386]
   MetaNetX MNXR100413

165. Cardiolipin synthase (periplasmic, n-C14:0)
   2 Phosphatidylglycerol (ditetradecanoyl, n-C14:0) <-> Cardiolipin (tetratetradecanoyl, n-C14:0) + Glycerol  (periplasm)
   Genes: cls [ECS88_1317] or ybhO [ECS88_0807]
   MetaNetX MNXR96782

166. Cardiolipin hydrolase (periplasm, n-C14:0)
   Cardiolipin (tetratetradecanoyl, n-C14:0) + H2O -> H+ + 1,2-ditetradecanoyl-sn-glycerol 3-phosphate + Phosphatidylglycerol (ditetradecanoyl, n-C14:0)  (periplasm)
   MetaNetX MNXR96775

167. Phosphatidate phosphatase (periplasmic, n-C14:0)
   H2O + 1,2-ditetradecanoyl-sn-glycerol 3-phosphate -> 1,2-Diacyl-sn-glycerol (ditetradecanoyl, n-C14:0) + Phosphate  (periplasm)
   Genes: pgpB [ECS88_1418]
   MetaNetX MNXR102348

168. Phospholipase A1 (phosphatidate, n-C14:0) (periplasm), EC 3.1.1.32
   H2O + 1,2-ditetradecanoyl-sn-glycerol 3-phosphate -> 2-tetradecanoyl-sn-glycerol 3-phosphate + Tetradecanoate (n-C14:0)  (periplasm)
   Genes: pldA [ECS88_4247]
   MetaNetX MNXR102968

169. Phospholipase A2 (phosphatidate, n-C14:0) (periplasm), EC 3.1.1.4
   H2O + 1,2-ditetradecanoyl-sn-glycerol 3-phosphate -> 1-tetradecanoyl-sn-glycerol 3-phosphate + H+ + Tetradecanoate (n-C14:0)  (periplasm)
   Genes: pldA [ECS88_4247]
   MetaNetX MNXR102990

170. Lysophospholipase L1 (2-acylglycerophosphotidate, n-C14:0) (periplasm), EC 3.1.1.5
   1-tetradecanoyl-sn-glycerol 3-phosphate + H2O -> Glycerol 3-phosphate + H+ + Tetradecanoate (n-C14:0)  (periplasm)
   Genes: tesA [ECS88_0499]
   MetaNetX MNXR101142

171. Phospholipase A1 (phosphatidylglycerol, n-C14:0) (periplasm)
   H2O + Phosphatidylglycerol (ditetradecanoyl, n-C14:0) -> 2-Acyl-sn-glycero-3-phosphoglycerol (n-C14:0) + H+ + Tetradecanoate (n-C14:0)  (periplasm)
   Genes: pldA [ECS88_4247]
   MetaNetX MNXR102982

172. Phospholipase A2 (phosphatidylglycerol, n-C14:0) (periplasm)
   H2O + Phosphatidylglycerol (ditetradecanoyl, n-C14:0) -> 1-Acyl-sn-glycero-3-phosphoglycerol (n-C14:0) + H+ + Tetradecanoate (n-C14:0)  (periplasm)
   Genes: pldA [ECS88_4247]
   MetaNetX MNXR103004

173. Lysophospholipase L1 (2-acylglycerophosphoglycerol, n-C14:0) (periplasm)
   1-Acyl-sn-glycero-3-phosphoglycerol (n-C14:0) + H2O -> Glycerophosphoglycerol + H+ + Tetradecanoate (n-C14:0)  (periplasm)
   Genes: tesA [ECS88_0499]
   MetaNetX MNXR101156

174. Cardiolipin synthase (periplasmic, n-C14:1)
   2 Phosphatidylglycerol (ditetradec-7-enoyl, n-C14:1) <-> Cardiolipin (tetratetradec-7-enoyl, n-C14:1) + Glycerol  (periplasm)
   Genes: ybhO [ECS88_0807] or cls [ECS88_1317]
   MetaNetX MNXR96783

175. Cardiolipin hydrolase (periplasm, n-C14:1)
   Cardiolipin (tetratetradec-7-enoyl, n-C14:1) + H2O -> H+ + 1,2-ditetradec-7-enoyl-sn-glycerol 3-phosphate + Phosphatidylglycerol (ditetradec-7-enoyl, n-C14:1)  (periplasm)
   MetaNetX MNXR96776

176. Phosphatidate phosphatase (periplasmic, n-C14:1)
   H2O + 1,2-ditetradec-7-enoyl-sn-glycerol 3-phosphate -> 1,2-Diacyl-sn-glycerol (ditetradec-7-enoyl, n-C14:1) + Phosphate  (periplasm)
   Genes: pgpB [ECS88_1418]
   MetaNetX MNXR102349

177. Phospholipase A1 (phosphatidate, n-C14:1) (periplasm), EC 3.1.1.32
   H2O + 1,2-ditetradec-7-enoyl-sn-glycerol 3-phosphate -> 2-tetradec-7-enoyl-sn-glycerol 3-phosphate + Tetradecenoate (n-C14:1)  (periplasm)
   Genes: pldA [ECS88_4247]
   MetaNetX MNXR102969

178. Phospholipase A2 (phosphatidate, n-C14:1) (periplasm), EC 3.1.1.4
   H2O + 1,2-ditetradec-7-enoyl-sn-glycerol 3-phosphate -> 1-tetradec-7-enoyl-sn-glycerol 3-phosphate + H+ + Tetradecenoate (n-C14:1)  (periplasm)
   Genes: pldA [ECS88_4247]
   MetaNetX MNXR102991

179. Lysophospholipase L1 (2-acylglycerophosphotidate, n-C14:1) (periplasm), EC 3.1.1.5
   1-tetradec-7-enoyl-sn-glycerol 3-phosphate + H2O -> Glycerol 3-phosphate + H+ + Tetradecenoate (n-C14:1)  (periplasm)
   Genes: tesA [ECS88_0499]
   MetaNetX MNXR101143

180. Phospholipase A1 (phosphatidylglycerol, n-C14:1) (periplasm)
   H2O + Phosphatidylglycerol (ditetradec-7-enoyl, n-C14:1) -> 2-Acyl-sn-glycero-3-phosphoglycerol (n-C14:1) + H+ + Tetradecenoate (n-C14:1)  (periplasm)
   Genes: pldA [ECS88_4247]
   MetaNetX MNXR102983

181. Phospholipase A2 (phosphatidylglycerol, n-C14:1) (periplasm)
   H2O + Phosphatidylglycerol (ditetradec-7-enoyl, n-C14:1) -> 1-Acyl-sn-glycero-3-phosphoglycerol (n-C14:1) + H+ + Tetradecenoate (n-C14:1)  (periplasm)
   Genes: pldA [ECS88_4247]
   MetaNetX MNXR103005

182. Lysophospholipase L1 (2-acylglycerophosphoglycerol, n-C14:1) (periplasm)
   1-Acyl-sn-glycero-3-phosphoglycerol (n-C14:1) + H2O -> Glycerophosphoglycerol + H+ + Tetradecenoate (n-C14:1)  (periplasm)
   Genes: tesA [ECS88_0499]
   MetaNetX MNXR101157

183. Cardiolipin synthase (periplasmic, n-C16:0)
   2 Phosphatidylglycerol (dihexadecanoyl, n-C16:0) <-> Cardiolipin (tetrahexadecanoyl, n-C16:0) + Glycerol  (periplasm)
   Genes: ybhO [ECS88_0807] or cls [ECS88_1317]
   MetaNetX MNXR96784

184. Cardiolipin hydrolase (periplasm, n-C16:0)
   Cardiolipin (tetrahexadecanoyl, n-C16:0) + H2O -> H+ + 1,2-dihexadecanoyl-sn-glycerol 3-phosphate + Phosphatidylglycerol (dihexadecanoyl, n-C16:0)  (periplasm)
   MetaNetX MNXR96777

185. Phosphatidate phosphatase (periplasmic, n-C16:0), EC 3.1.3.4
   H2O + 1,2-dihexadecanoyl-sn-glycerol 3-phosphate -> 1,2-Diacyl-sn-glycerol (dihexadecanoyl, n-C16:0) + Phosphate  (periplasm)
   Genes: pgpB [ECS88_1418]
   MetaNetX MNXR102350

186. Phospholipase A1 (phosphatidate, n-C16:0) (periplasm), EC 3.1.1.32
   H2O + 1,2-dihexadecanoyl-sn-glycerol 3-phosphate -> 2-hexadecanoyl-sn-glycerol 3-phosphate + Hexadecanoate (n-C16:0)  (periplasm)
   Genes: pldA [ECS88_4247]
   MetaNetX MNXR102970

187. Phospholipase A2 (phosphatidate, n-C16:0) (periplasm), EC 3.1.1.4
   H2O + 1,2-dihexadecanoyl-sn-glycerol 3-phosphate -> 1-hexadecanoyl-sn-glycerol 3-phosphate + H+ + Hexadecanoate (n-C16:0)  (periplasm)
   Genes: pldA [ECS88_4247]
   MetaNetX MNXR102992

188. Lysophospholipase L1 (2-acylglycerophosphotidate, n-C16:0) (periplasm), EC 3.1.1.5
   1-hexadecanoyl-sn-glycerol 3-phosphate + H2O -> Glycerol 3-phosphate + H+ + Hexadecanoate (n-C16:0)  (periplasm)
   Genes: tesA [ECS88_0499]
   MetaNetX MNXR101144

189. Phospholipase A1 (phosphatidylglycerol, n-C16:0) (periplasm)
   H2O + Phosphatidylglycerol (dihexadecanoyl, n-C16:0) -> 2-Acyl-sn-glycero-3-phosphoglycerol (n-C16:0) + H+ + Hexadecanoate (n-C16:0)  (periplasm)
   Genes: pldA [ECS88_4247]
   MetaNetX MNXR102984

190. Phospholipase A2 (phosphatidylglycerol, n-C16:0) (periplasm)
   H2O + Phosphatidylglycerol (dihexadecanoyl, n-C16:0) -> 1-Acyl-sn-glycero-3-phosphoglycerol (n-C16:0) + H+ + Hexadecanoate (n-C16:0)  (periplasm)
   Genes: pldA [ECS88_4247]
   MetaNetX MNXR103006

191. Lysophospholipase L1 (2-acylglycerophosphoglycerol, n-C16:0) (periplasm)
   1-Acyl-sn-glycero-3-phosphoglycerol (n-C16:0) + H2O -> Glycerophosphoglycerol + H+ + Hexadecanoate (n-C16:0)  (periplasm)
   Genes: tesA [ECS88_0499]
   MetaNetX MNXR101158

192. Cardiolipin synthase (periplasmic, n-C16:1)
   2 Phosphatidylglycerol (dihexadec-9-enoyl, n-C16:1) <-> Cardiolipin (tetrahexadec-9-enoyl, n-C16:1) + Glycerol  (periplasm)
   Genes: cls [ECS88_1317] or ybhO [ECS88_0807]
   MetaNetX MNXR96786

193. Cardiolipin hydrolase (periplasm, n-C16:1)
   Cardiolipin (tetrahexadec-9-enoyl, n-C16:1) + H2O -> H+ + 1,2-dihexadec-9-enoyl-sn-glycerol 3-phosphate + Phosphatidylglycerol (dihexadec-9-enoyl, n-C16:1)  (periplasm)
   MetaNetX MNXR96778

194. Phosphatidate phosphatase (periplasmic, n-C16:1)
   H2O + 1,2-dihexadec-9-enoyl-sn-glycerol 3-phosphate -> 1,2-Diacyl-sn-glycerol (dihexadec-9-enoyl, n-C16:1) + Phosphate  (periplasm)
   Genes: pgpB [ECS88_1418]
   MetaNetX MNXR102353

195. Phospholipase A1 (phosphatidate, n-C16:1) (periplasm)
   H2O + 1,2-dihexadec-9-enoyl-sn-glycerol 3-phosphate -> 2-hexadec-9-enoyl-sn-glycerol 3-phosphate + Hexadecenoate (n-C16:1)  (periplasm)
   Genes: pldA [ECS88_4247]
   MetaNetX MNXR102971

196. Phospholipase A2 (phosphatidate, n-C16:1) (periplasm)
   H2O + 1,2-dihexadec-9-enoyl-sn-glycerol 3-phosphate -> 1-hexadec-9-enoyl-sn-glycerol 3-phosphate + H+ + Hexadecenoate (n-C16:1)  (periplasm)
   Genes: pldA [ECS88_4247]
   MetaNetX MNXR102993

197. Lysophospholipase L1 (2-acylglycerophosphotidate, n-C16:1) (periplasm)
   1-hexadec-9-enoyl-sn-glycerol 3-phosphate + H2O -> Glycerol 3-phosphate + H+ + Hexadecenoate (n-C16:1)  (periplasm)
   Genes: tesA [ECS88_0499]
   MetaNetX MNXR101145

198. Phospholipase A1 (phosphatidylglycerol, n-C16:1) (periplasm)
   H2O + Phosphatidylglycerol (dihexadec-9-enoyl, n-C16:1) -> 2-Acyl-sn-glycero-3-phosphoglycerol (n-C16:1) + H+ + Hexadecenoate (n-C16:1)  (periplasm)
   Genes: pldA [ECS88_4247]
   MetaNetX MNXR102985

199. Phospholipase A2 (phosphatidylglycerol, n-C16:1) (periplasm)
   H2O + Phosphatidylglycerol (dihexadec-9-enoyl, n-C16:1) -> 1-Acyl-sn-glycero-3-phosphoglycerol (n-C16:1) + H+ + Hexadecenoate (n-C16:1)  (periplasm)
   Genes: pldA [ECS88_4247]
   MetaNetX MNXR103007

200. Lysophospholipase L1 (2-acylglycerophosphoglycerol, n-C16:1) (periplasm)
   1-Acyl-sn-glycero-3-phosphoglycerol (n-C16:1) + H2O -> Glycerophosphoglycerol + H+ + Hexadecenoate (n-C16:1)  (periplasm)
   Genes: tesA [ECS88_0499]
   MetaNetX MNXR101159

201. Cardiolipin synthase (periplasmic, n-C18:0)
   2 Phosphatidylglycerol (dioctadecanoyl, n-C18:0) <-> Cardiolipin (tetraoctadecanoyl, n-C18:0) + Glycerol  (periplasm)
   Genes: ybhO [ECS88_0807] or cls [ECS88_1317]
   MetaNetX MNXR96787

202. Cardiolipin hydrolase (periplasm, n-C18:0)
   Cardiolipin (tetraoctadecanoyl, n-C18:0) + H2O -> H+ + 1,2-dioctadecanoyl-sn-glycerol 3-phosphate + Phosphatidylglycerol (dioctadecanoyl, n-C18:0)  (periplasm)
   MetaNetX MNXR96779

203. Phosphatidate phosphatase (periplasmic, n-C18:0)
   H2O + 1,2-dioctadecanoyl-sn-glycerol 3-phosphate -> 1,2-Diacyl-sn-glycerol (dioctadecanoyl, n-C18:0) + Phosphate  (periplasm)
   Genes: pgpB [ECS88_1418]
   MetaNetX MNXR102354

204. Phospholipase A1 (phosphatidate, n-C18:0) (periplasm), EC 3.1.1.32
   H2O + 1,2-dioctadecanoyl-sn-glycerol 3-phosphate -> 2-octadecanoyl-sn-glycerol 3-phosphate + Octadecanoate (n-C18:0)  (periplasm)
   Genes: pldA [ECS88_4247]
   MetaNetX MNXR102972

205. Phospholipase A2 (phosphatidate, n-C18:0) (periplasm), EC 3.1.1.4
   H2O + 1,2-dioctadecanoyl-sn-glycerol 3-phosphate -> 1-octadecanoyl-sn-glycerol 3-phosphate + H+ + Octadecanoate (n-C18:0)  (periplasm)
   Genes: pldA [ECS88_4247]
   MetaNetX MNXR102994

206. Lysophospholipase L1 (2-acylglycerophosphotidate, n-C18:0) (periplasm), EC 3.1.1.5
   1-octadecanoyl-sn-glycerol 3-phosphate + H2O -> Glycerol 3-phosphate + H+ + Octadecanoate (n-C18:0)  (periplasm)
   Genes: tesA [ECS88_0499]
   MetaNetX MNXR101146

207. Phospholipase A1 (phosphatidylglycerol, n-C18:0) (periplasm)
   H2O + Phosphatidylglycerol (dioctadecanoyl, n-C18:0) -> 2-Acyl-sn-glycero-3-phosphoglycerol (n-C18:0) + H+ + Octadecanoate (n-C18:0)  (periplasm)
   Genes: pldA [ECS88_4247]
   MetaNetX MNXR102986

208. Phospholipase A2 (phosphatidylglycerol, n-C18:0) (periplasm)
   H2O + Phosphatidylglycerol (dioctadecanoyl, n-C18:0) -> 1-Acyl-sn-glycero-3-phosphoglycerol (n-C18:0) + H+ + Octadecanoate (n-C18:0)  (periplasm)
   Genes: pldA [ECS88_4247]
   MetaNetX MNXR103008

209. Lysophospholipase L1 (2-acylglycerophosphoglycerol, n-C18:0) (periplasm)
   1-Acyl-sn-glycero-3-phosphoglycerol (n-C18:0) + H2O -> Glycerophosphoglycerol + H+ + Octadecanoate (n-C18:0)  (periplasm)
   Genes: tesA [ECS88_0499]
   MetaNetX MNXR101160

210. Cardiolipin synthase (periplasmic, n-C18:1)
   2 Phosphatidylglycerol (dioctadec-11-enoyl, n-C18:1) <-> Cardiolipin (tetraoctadec-11-enoyl, n-C18:1) + Glycerol  (periplasm)
   Genes: ybhO [ECS88_0807] or cls [ECS88_1317]
   MetaNetX MNXR96788

211. Cardiolipin hydrolase (periplasm, n-C18:1)
   Cardiolipin (tetraoctadec-11-enoyl, n-C18:1) + H2O -> H+ + 1,2-dioctadec-11-enoyl-sn-glycerol 3-phosphate + Phosphatidylglycerol (dioctadec-11-enoyl, n-C18:1)  (periplasm)
   MetaNetX MNXR96780

212. Phosphatidate phosphatase (periplasmic, n-C18:1)
   H2O + 1,2-dioctadec-11-enoyl-sn-glycerol 3-phosphate -> 1,2-Diacyl-sn-glycerol (dioctadec-11-enoyl, n-C18:1) + Phosphate  (periplasm)
   Genes: pgpB [ECS88_1418]
   MetaNetX MNXR102356

213. Phospholipase A1 (phosphatidate, n-C18:1) (periplasm)
   H2O + 1,2-dioctadec-11-enoyl-sn-glycerol 3-phosphate -> 2-octadec-11-enoyl-sn-glycerol 3-phosphate + Octadecenoate (n-C18:1)  (periplasm)
   Genes: pldA [ECS88_4247]
   MetaNetX MNXR102973

214. Phospholipase A2 (phosphatidate, n-C18:1) (periplasm)
   H2O + 1,2-dioctadec-11-enoyl-sn-glycerol 3-phosphate -> 1-octadec-11-enoyl-sn-glycerol 3-phosphate + H+ + Octadecenoate (n-C18:1)  (periplasm)
   Genes: pldA [ECS88_4247]
   MetaNetX MNXR102995

215. Lysophospholipase L1 (2-acylglycerophosphotidate, n-C18:1) (periplasm)
   1-octadec-11-enoyl-sn-glycerol 3-phosphate + H2O -> Glycerol 3-phosphate + H+ + Octadecenoate (n-C18:1)  (periplasm)
   Genes: tesA [ECS88_0499]
   MetaNetX MNXR101147

216. Phospholipase A1 (phosphatidylglycerol, n-C18:1) (periplasm)
   H2O + Phosphatidylglycerol (dioctadec-11-enoyl, n-C18:1) -> 2-Acyl-sn-glycero-3-phosphoglycerol (n-C18:1) + H+ + Octadecenoate (n-C18:1)  (periplasm)
   Genes: pldA [ECS88_4247]
   MetaNetX MNXR102987

217. Phospholipase A2 (phosphatidylglycerol, n-C18:1) (periplasm)
   H2O + Phosphatidylglycerol (dioctadec-11-enoyl, n-C18:1) -> 1-Acyl-sn-glycero-3-phosphoglycerol (n-C18:1) + H+ + Octadecenoate (n-C18:1)  (periplasm)
   Genes: pldA [ECS88_4247]
   MetaNetX MNXR103009

218. Lysophospholipase L1 (2-acylglycerophosphoglycerol, n-C18:1) (periplasm)
   1-Acyl-sn-glycero-3-phosphoglycerol (n-C18:1) + H2O -> Glycerophosphoglycerol + H+ + Octadecenoate (n-C18:1)  (periplasm)
   Genes: tesA [ECS88_0499]
   MetaNetX MNXR101161

219. Phosphatidylglycerol phosphate phosphatase (periplasm, n-C14:0)
   H2O + Phosphatidylglycerophosphate (ditetradecanoyl, n-C14:0) -> Phosphatidylglycerol (ditetradecanoyl, n-C14:0) + Phosphate  (periplasm)
   Genes: pgpA [ECS88_0413] or pgpB [ECS88_1418]
   MetaNetX MNXR102561

220. Phosphatidylglycerol phosphate phosphatase (periplasm, n-C14:1)
   H2O + Phosphatidylglycerophosphate (ditetradec-7-enoyl, n-C14:1) -> Phosphatidylglycerol (ditetradec-7-enoyl, n-C14:1) + Phosphate  (periplasm)
   Genes: pgpA [ECS88_0413] or pgpB [ECS88_1418]
   MetaNetX MNXR102562

221. Phosphatidylglycerol phosphate phosphatase (periplasm, n-C16:0), EC 3.1.3.27
   H2O + Phosphatidylglycerophosphate (dihexadecanoyl, n-C16:0) -> Phosphatidylglycerol (dihexadecanoyl, n-C16:0) + Phosphate  (periplasm)
   Genes: pgpA [ECS88_0413] or pgpB [ECS88_1418]
   MetaNetX MNXR102563

222. Phosphatidylglycerol phosphate phosphatase (periplasm, n-C16:1), EC 3.1.3.27
   H2O + Phosphatidylglycerophosphate (dihexadec-9-enoyl, n-C16:1) -> Phosphatidylglycerol (dihexadec-9-enoyl, n-C16:1) + Phosphate  (periplasm)
   Genes: pgpA [ECS88_0413] or pgpB [ECS88_1418]
   MetaNetX MNXR102565

223. Phosphatidylglycerol phosphate phosphatase (periplasm, n-C18:0), EC 3.1.3.27
   H2O + Phosphatidylglycerophosphate (dioctadecanoyl, n-C18:0) -> Phosphatidylglycerol (dioctadecanoyl, n-C18:0) + Phosphate  (periplasm)
   Genes: pgpA [ECS88_0413] or pgpB [ECS88_1418]
   MetaNetX MNXR102566

224. Phosphatidylglycerol phosphate phosphatase (periplasm, n-C18:1), EC 3.1.3.27
   H2O + Phosphatidylglycerophosphate (dioctadec-11-enoyl, n-C18:1) -> Phosphatidylglycerol (dioctadec-11-enoyl, n-C18:1) + Phosphate  (periplasm)
   Genes: pgpA [ECS88_0413] or pgpB [ECS88_1418]
   MetaNetX MNXR102567

225. Phospholipase A1 (phosphatidylethanolamine, n-C12:0) (periplasm)
   H2O + Phosphatidylethanolamine (didodecanoyl, n-C12:0) -> 2-Acyl-sn-glycero-3-phosphoethanolamine (n-C12:0) + Dodecanoate (n-C12:0) + H+  (periplasm)
   Genes: pldA [ECS88_4247]
   MetaNetX MNXR102974

226. Phospholipase A1 (phosphatidylethanolamine, n-C14:0) (periplasm)
   H2O + Phosphatidylethanolamine (ditetradecanoyl, n-C14:0) -> 2-Acyl-sn-glycero-3-phosphoethanolamine (n-C14:0) + H+ + Tetradecanoate (n-C14:0)  (periplasm)
   Genes: pldA [ECS88_4247]
   MetaNetX MNXR102975

227. Phospholipase A1 (phosphatidylethanolamine, n-C14:1) (periplasm)
   H2O + Phosphatidylethanolamine (ditetradec-7-enoyl, n-C14:1) -> 2-Acyl-sn-glycero-3-phosphoethanolamine (n-C14:1) + H+ + Tetradecenoate (n-C14:1)  (periplasm)
   Genes: pldA [ECS88_4247]
   MetaNetX MNXR102976

228. Phospholipase A1 (phosphatidylethanolamine, n-C16:0) (periplasm), EC 3.1.1.32
   H2O + Phosphatidylethanolamine (dihexadecanoyl, n-C16:0) -> 2-Acyl-sn-glycero-3-phosphoethanolamine (n-C16:0) + H+ + Hexadecanoate (n-C16:0)  (periplasm)
   Genes: pldA [ECS88_4247]
   MetaNetX MNXR102977

229. Phospholipase A1 (phosphatidylethanolamine, n-C16:1) (periplasm)
   H2O + Phosphatidylethanolamine (dihexadec-9enoyl, n-C16:1) -> 2-Acyl-sn-glycero-3-phosphoethanolamine (n-C16:1) + H+ + Hexadecenoate (n-C16:1)  (periplasm)
   Genes: pldA [ECS88_4247]
   MetaNetX MNXR102978

230. Phospholipase A1 (phosphatidylethanolamine, n-C18:0) (periplasm), EC 3.1.1.32
   H2O + Phosphatidylethanolamine (dioctadecanoyl, n-C18:0) -> 2-Acyl-sn-glycero-3-phosphoethanolamine (n-C18:0) + H+ + Octadecanoate (n-C18:0)  (periplasm)
   Genes: pldA [ECS88_4247]
   MetaNetX MNXR102979

231. Phospholipase A1 (phosphatidylethanolamine, n-C18:1) (periplasm)
   H2O + Phosphatidylethanolamine (dioctadec-11-enoyl, n-C18:1) -> 2-Acyl-sn-glycero-3-phosphoethanolamine (n-C18:1) + H+ + Octadecenoate (n-C18:1)  (periplasm)
   Genes: pldA [ECS88_4247]
   MetaNetX MNXR102980

232. Phospholipase A2 (phosphatidylethanolamine, n-C12:0) (periplasm)
   H2O + Phosphatidylethanolamine (didodecanoyl, n-C12:0) -> 1-Acyl-sn-glycero-3-phosphoethanolamine (n-C12:0) + Dodecanoate (n-C12:0) + H+  (periplasm)
   Genes: pldA [ECS88_4247]
   MetaNetX MNXR102996

233. Lysophospholipase L1 (2-acylglycerophosphoethanolamine, n-C12:0) (periplasm)
   1-Acyl-sn-glycero-3-phosphoethanolamine (n-C12:0) + H2O -> Dodecanoate (n-C12:0) + Sn-Glycero-3-phosphoethanolamine + H+  (periplasm)
   Genes: tesA [ECS88_0499]
   MetaNetX MNXR101148

234. Glycerophosphodiester phosphodiesterase (Glycerophosphoethanolamine), EC 3.1.4.46, 3.1.4.2
   Sn-Glycero-3-phosphoethanolamine + H2O -> Ethanolamine + Glycerol 3-phosphate + H+  (periplasm)
   Genes: glpQ [ECS88_2386]
   Rhea 29320, 29322; KEGG R01470; MetaNetX MNXR100411

235. Phospholipase A2 (phosphatidylethanolamine, n-C14:0) (periplasm)
   H2O + Phosphatidylethanolamine (ditetradecanoyl, n-C14:0) -> 1-Acyl-sn-glycero-3-phosphoethanolamine (n-C14:0) + H+ + Tetradecanoate (n-C14:0)  (periplasm)
   Genes: pldA [ECS88_4247]
   MetaNetX MNXR102997

236. Lysophospholipase L1 (2-acylglycerophosphoethanolamine, n-C14:0) (periplasm)
   1-Acyl-sn-glycero-3-phosphoethanolamine (n-C14:0) + H2O -> Sn-Glycero-3-phosphoethanolamine + H+ + Tetradecanoate (n-C14:0)  (periplasm)
   Genes: tesA [ECS88_0499]
   MetaNetX MNXR101149

237. Phospholipase A2 (phosphatidylethanolamine, n-C14:1) (periplasm)
   H2O + Phosphatidylethanolamine (ditetradec-7-enoyl, n-C14:1) -> 1-Acyl-sn-glycero-3-phosphoethanolamine (n-C14:1) + H+ + Tetradecenoate (n-C14:1)  (periplasm)
   Genes: pldA [ECS88_4247]
   MetaNetX MNXR102998

238. Lysophospholipase L1 (2-acylglycerophosphoethanolamine, n-C14:1) (periplasm)
   1-Acyl-sn-glycero-3-phosphoethanolamine (n-C14:1) + H2O -> Sn-Glycero-3-phosphoethanolamine + H+ + Tetradecenoate (n-C14:1)  (periplasm)
   Genes: tesA [ECS88_0499]
   MetaNetX MNXR101150

239. Phospholipase A2 (phosphatidylethanolamine, n-C16:0) (periplasm)
   H2O + Phosphatidylethanolamine (dihexadecanoyl, n-C16:0) -> 1-Acyl-sn-glycero-3-phosphoethanolamine (n-C16:0) + H+ + Hexadecanoate (n-C16:0)  (periplasm)
   Genes: pldA [ECS88_4247]
   MetaNetX MNXR102999

240. Lysophospholipase L1 (2-acylglycerophosphoethanolamine, n-C16:0) (periplasm)
   1-Acyl-sn-glycero-3-phosphoethanolamine (n-C16:0) + H2O -> Sn-Glycero-3-phosphoethanolamine + H+ + Hexadecanoate (n-C16:0)  (periplasm)
   Genes: tesA [ECS88_0499]
   Rhea 40891, 40893; MetaNetX MNXR101151

241. Phospholipase A2 (phosphatidylethanolamine, n-C16:1) (periplasm)
   H2O + Phosphatidylethanolamine (dihexadec-9enoyl, n-C16:1) -> 1-Acyl-sn-glycero-3-phosphoethanolamine (n-C16:1) + H+ + Hexadecenoate (n-C16:1)  (periplasm)
   Genes: pldA [ECS88_4247]
   MetaNetX MNXR103000

242. Lysophospholipase L1 (2-acylglycerophosphoethanolamine, n-C16:1) (periplasm)
   1-Acyl-sn-glycero-3-phosphoethanolamine (n-C16:1) + H2O -> Sn-Glycero-3-phosphoethanolamine + H+ + Hexadecenoate (n-C16:1)  (periplasm)
   Genes: tesA [ECS88_0499]
   MetaNetX MNXR101152

243. Phospholipase A2 (phosphatidylethanolamine, n-C18:0) (periplasm)
   H2O + Phosphatidylethanolamine (dioctadecanoyl, n-C18:0) -> 1-Acyl-sn-glycero-3-phosphoethanolamine (n-C18:0) + H+ + Octadecanoate (n-C18:0)  (periplasm)
   Genes: pldA [ECS88_4247]
   MetaNetX MNXR143296

244. Lysophospholipase L1 (2-acylglycerophosphoethanolamine, n-C18:0) (periplasm)
   1-Acyl-sn-glycero-3-phosphoethanolamine (n-C18:0) + H2O -> Sn-Glycero-3-phosphoethanolamine + H+ + Octadecanoate (n-C18:0)  (periplasm)
   Genes: tesA [ECS88_0499]
   MetaNetX MNXR143196

245. Phospholipase A2 (phosphatidylethanolamine, n-C18:1) (periplasm)
   H2O + Phosphatidylethanolamine (dioctadec-11-enoyl, n-C18:1) -> 1-Acyl-sn-glycero-3-phosphoethanolamine (n-C18:1) + H+ + Octadecenoate (n-C18:1)  (periplasm)
   Genes: pldA [ECS88_4247]
   MetaNetX MNXR103002

246. Lysophospholipase L1 (2-acylglycerophosphoethanolamine, n-C18:1) (periplasm)
   1-Acyl-sn-glycero-3-phosphoethanolamine (n-C18:1) + H2O -> Sn-Glycero-3-phosphoethanolamine + H+ + Octadecenoate (n-C18:1)  (periplasm)
   Genes: tesA [ECS88_0499]
   MetaNetX MNXR101154